probable transcriptional regulator (PA5525)

Organism: Pseudomonas aeruginosa PAO1
Location: Cytoplasmic
General function: regulation of transcription, DNA-templated
Specific function: sequence-specific DNA binding transcription factor activity